Neutrophil Homeostasis and Emergency Granulopoiesis: The Example of Systemic Juvenile Idiopathic Arthritis
Neutrophil Homeostasis and Emergency Granulopoiesis: The Example of Systemic Juvenile Idiopathic Arthritis. Bert Malengier-Devlies, et al. Front Immunol. 2021;12:766620. PMC8710701, F8

Growth factor signaling regulates emergency granulopoiesis. In homeostatic conditions, the granulocyte colony-stimulating factor (G-CSF) is the main growth factor that regulates neutrophil development. G-CSF signals via the G-CSF receptor (G-CSFR) (encoded by the CSF3R gene), and signals via the Janus kinase (JAK)-signal transducer and activator of transcription (STAT) pathway. Via unknown mechanisms, G-CSFR signaling induces the CCAAT-enhancer-binding protein-α (C/EBPα). C/EBPα is the major transcription factor involved in myelopoiesis. The transcription factor enhances the expression CSF3R, whereas it inhibits genes required for the cell cycle, eventually causing a limited myeloid proliferation and differentiation. During excessive inflammation, neutrophils massively migrate to the site of inflammation. To counterbalance neutrophil depletion and to provide newly needed neutrophils, emergency granulopoiesis is initiated. Emergency granulopoiesis is characterised by a large-scale de novo generation of new neutrophils from neutrophil progenitor cells. Interleukin-6 (IL-6), G-CSF, and granulocyte-macrophage colony-stimulating factor (GM-CSF) are mainly stimulating the proliferation and differentiation of new neutrophils. IL-6 binds the IL-6 receptor (IL-6R)/gp130 and signals in a JAK-STAT1 or STAT3-dependent way. Excessive G-CSFR signalling induces both STAT1, STAT3, and STAT5 phosphorylation and signalling, whereas GM-CSF receptor (GM-CSFR) signalling mainly tempts STAT5 activation. Upon activation, the pSTAT molecules are translocated to the nucleus where they directly stimulate genes involved in the regulation of apoptosis, proliferation, and cellular translocation. Additionally, pSTAT signalling stimulates the expression of the transcription factor C/EBPβ. C/EBPβ replaces C/EBPα, and releases the brake on proliferative genes, cranking myelopoiesis. During emergency granulopoiesis, not only mature neutrophils are leaving the BM, but also more immature neutrophils are being released. This process is called “left shift”.

Candidate Homo sapiens genes, from OCR of the figure and alias matching: CEBPA, STAT3, SOCS3, CDK2, STAT1, JAK1, CEBPB, JAK2, PIM1, MMP9
